One subsystem of iEC1372_W3110, a genome-scale metabolic model of Escherichia coli str. K-12 substr. W3110: 143 reactions and 77 genes.
The model file names no subsystems; reactions are grouped by the subsystem or pathway that their identifiers have in BiGG, VMH, KEGG or MetaCyc, so a group may be only a fragment of its pathway.

reaction | equation | compartment | EC | gene rule | PMID
2',3'-cyclic-nucleotide phosphodiesterase (UMP) (periplasm) | 2',3'-Cyclic UMP + H2O => 3 UMP + H+ | periplasm | 3.1.4.16 | cpdB [Y7U_RS21920] | -
3'-nucleotidase (UMP) (periplasm) | 3 UMP + H2O => Phosphate + Uridine | periplasm | 3.1.3.6 | cpdB [Y7U_RS21920] | -
2',3'-cyclic-nucleotide phosphodiesterase (CMP) (periplasm) | 2',3'-Cyclic CMP + H2O => 3 CMP + H+ | periplasm | 3.1.4.16 | cpdB [Y7U_RS21920] | -
3'-nucleotidase (CMP) (periplasm) | 3 CMP + H2O => Cytidine + Phosphate | periplasm | 3.1.3.6 | cpdB [Y7U_RS21920] | -
2',3'-cyclic-nucleotide phosphodiesterase (AMP) (periplasm) | 2',3'-Cyclic AMP + H2O => 3 AMP + H+ | periplasm | 3.1.4.16 | cpdB [Y7U_RS21920] | -
3'-nucleotidase (AMP) (periplasm) | 3 AMP + H2O => Adenosine + Phosphate | periplasm | 3.1.3.6 | cpdB [Y7U_RS21920] | -
2',3'-cyclic-nucleotide phosphodiesterase (GMP) (periplasm) | 2',3'-Cyclic GMP + H2O => Guanosine 3 phosphate + H+ | periplasm | 3.1.4.16 | cpdB [Y7U_RS21920] | -
3'-nucleotidase (GMP) (periplasm) | Guanosine 3 phosphate + H2O => Guanosine + Phosphate | periplasm | 3.1.3.6 | cpdB [Y7U_RS21920] | -
Adenylate kinase | AMP + ATP <=> 2 ADP | cytosol | 2.7.4.3 | adk [Y7U_RS02440] | -
Adentylate kinase (GTP) | AMP + GTP <=> ADP + GDP | cytosol | 2.7.4.10, 2.7.4.4 | adk [Y7U_RS02440] | -
Adenylate cyclase | ATP => CAMP + Diphosphate | cytosol | 4.6.1.1 | cyaA [Y7U_RS18025] | -
3',5'-cyclic-nucleotide phosphodiesterase | CAMP + H2O => AMP + H+ | cytosol | 3.1.4.53, 3.1.4.17 | Y7U_RS07820 | -
ADPribose diphosphatase | ADPribose + H2O => AMP + 2 H+ + Alpha-D-Ribose 5-phosphate | cytosol | 3.6.1.13 | nudE [Y7U_RS20215] or nudF [Y7U_RS15730] | -
ATP amine hydrolysis (spontaneous) | ATP + H2O + H+ => ITP + Ammonium | cytosol | 3.5.4.17, 3.5.4.18 | none (spontaneous) | -
Adentylate kinase (ITP) | AMP + ITP <=> ADP + IDP | cytosol | - | adk [Y7U_RS02440] | -
Nucleoside-triphosphatase (ITP) | H2O + ITP => H+ + IDP + Phosphate | cytosol | 3.6.1.5 | Y7U_RS21655 or yjjX [Y7U_RS22910] | -
Nucleoside triphosphate pyrophosphorylase (itp) | H2O + ITP => H+ + IMP + Diphosphate | cytosol | 3.6.1.8, 3.6.1.-, 3.6.1.9 | Y7U_RS15325 | -
5'-nucleotidase (IMP) | H2O + IMP => Inosine + Phosphate | cytosol | 3.1.3.5, 3.1.3.99 | surE [Y7U_RS14265] | -
Inosine hydrolase | H2O + Inosine => Hypoxanthine + D-Ribose | cytosol | 3.2.2.8, 3.2.2.2, 3.2.2.1 | Y7U_RS00145 | -
Hypoxanthine phosphoribosyltransferase (Hypoxanthine) | Hypoxanthine + 5-Phospho-alpha-D-ribose 1-diphosphate => IMP + Diphosphate | cytosol | 2.4.2.8 | Y7U_RS01215 or Y7U_RS00635 | -
Purine-nucleoside phosphorylase (Deoxyinosine) | Deoxyinosine + Phosphate <=> 2-Deoxy-D-ribose 1-phosphate + Hypoxanthine | cytosol | 2.4.2.1, 2.4.2.4 | Y7U_RS12595 or deoD [Y7U_RS22855] | -
Deoxyuridine phosphorylase | Deoxyuridine + Phosphate <=> 2-Deoxy-D-ribose 1-phosphate + Uracil | cytosol | 2.4.2.3, 2.4.2.1, 2.4.2.4, 2.4.2.2 | Y7U_RS22845 or deoD [Y7U_RS22855] | -
Thymidine phosphorylase | Phosphate + Thymidine <=> 2-Deoxy-D-ribose 1-phosphate + Thymine | cytosol | 2.4.2.4, 2.4.2.2 | Y7U_RS22845 | -
Purine-nucleoside phosphorylase (Deoxyadenosine) | Deoxyadenosine + Phosphate <=> 2-Deoxy-D-ribose 1-phosphate + Adenine | cytosol | 2.4.2.1 | deoD [Y7U_RS22855] | -
Purine-nucleoside phosphorylase (Deoxyguanosine) | Deoxyguanosine + Phosphate <=> 2-Deoxy-D-ribose 1-phosphate + Guanine | cytosol | 2.4.2.1, 2.4.2.4 | Y7U_RS12595 or deoD [Y7U_RS22855] | -
Guanine phosphoribosyltransferase | Guanine + 5-Phospho-alpha-D-ribose 1-diphosphate => GMP + Diphosphate | cytosol | 2.4.2.8, 2.4.2.7, 2.4.2.22 | Y7U_RS01215 or Y7U_RS00635 | -
Guanylate kinase (GMP:ATP) | ATP + GMP <=> ADP + GDP | cytosol | 2.7.4.8 | gmk [Y7U_RS18875] | -
5'-nucleotidase (GMP) | GMP + H2O => Guanosine + Phosphate | cytosol | 3.1.3.5 | surE [Y7U_RS14265] | -
Guanosine kinase | ATP + Guanosine => ADP + GMP + H+ | cytosol | 2.7.1.73 | Y7U_RS02455 | -
Purine-nucleoside phosphorylase (Guanosine) | Guanosine + Phosphate <=> Guanine + Alpha-D-Ribose 1-phosphate | cytosol | 2.4.2.15, 2.4.2.1 | Y7U_RS12595 or deoD [Y7U_RS22855] | -
Guanine deaminase | Guanine + H2O + H+ => Ammonium + Xanthine | cytosol | 3.5.4.3 | Y7U_RS14975 | -
Xanthine dehydrogenase | H2O + Nicotinamide adenine dinucleotide + Xanthine => H+ + Nicotinamide adenine dinucleotide - reduced + Urate | cytosol | 1.17.1.4 | Y7U_RS14890 and Y7U_RS14895 and Y7U_RS14900 | -
Xanthine phosphoribosyltransferase | 5-Phospho-alpha-D-ribose 1-diphosphate + Xanthine => Diphosphate + Xanthosine 5'-phosphate | cytosol | 2.4.2.8, 2.4.2.22 | Y7U_RS01215 | -
5'-nucleotidase (XMP) | H2O + Xanthosine 5'-phosphate => Phosphate + Xanthosine | cytosol | 3.1.3.5 | surE [Y7U_RS14265] | -
Xanthosine hydrolase | H2O + Xanthosine => D-Ribose + Xanthine | cytosol | 3.2.2.1 | Y7U_RS00145 | -
Purine-nucleoside phosphorylase (Xanthosine) | Phosphate + Xanthosine <=> Alpha-D-Ribose 1-phosphate + Xanthine | cytosol | 2.4.2.1, 2.4.2.- | Y7U_RS12595 | -
Purine-nucleoside phosphorylase (Adenosine) | Adenosine + Phosphate <=> Adenine + Alpha-D-Ribose 1-phosphate | cytosol | 2.4.2.1 | deoD [Y7U_RS22855] | -
Adenine deaminase | Adenine + H2O + H+ => Hypoxanthine + Ammonium | cytosol | 3.5.4.2 | Y7U_RS18775 | -
Purine-nucleoside phosphorylase (Inosine) | Inosine + Phosphate <=> Hypoxanthine + Alpha-D-Ribose 1-phosphate | cytosol | 2.4.2.15, 2.4.2.1 | Y7U_RS12595 or deoD [Y7U_RS22855] | -
Hypoxanthine dehydrogenase | H2O + Hypoxanthine + Nicotinamide adenine dinucleotide => H+ + Nicotinamide adenine dinucleotide - reduced + Xanthine | cytosol | 1.17.1.4 | Y7U_RS14890 and Y7U_RS14895 and Y7U_RS14900 | -
Pyrimidine-nucleoside phosphorylase (uracil) | Phosphate + Uridine <=> Alpha-D-Ribose 1-phosphate + Uracil | cytosol | 2.4.2.3, 2.4.2.2 | Y7U_RS17900 | -
Dihydrouracil dehydrogenase (NAD) | 5,6-dihydrouracil + Nicotinamide adenine dinucleotide <=> H+ + Nicotinamide adenine dinucleotide - reduced + Uracil | cytosol | 1.3.1.1 | Y7U_RS11215 and Y7U_RS11210 | -
Uracil phosphoribosyltransferase | 5-Phospho-alpha-D-ribose 1-diphosphate + Uracil => Diphosphate + UMP | cytosol | 2.4.2.9 | upp [Y7U_RS13025] | -
5'-nucleotidase (UMP) | H2O + UMP => Phosphate + Uridine | cytosol | 3.1.3.5 | surE [Y7U_RS14265] or Y7U_RS22795 | -
Uridine kinase (GTP:Uridine) | GTP + Uridine => GDP + H+ + UMP | cytosol | 2.7.1.48 | Y7U_RS10795 | -
UMP kinase | ATP + UMP <=> ADP + UDP | cytosol | 2.7.4.4, 2.7.4.22, 2.7.4.14 | cmk [Y7U_RS04725] or Y7U_RS00865 | -
Pyrimidine oxygenase | H+ + Nicotinamide adenine dinucleotide - reduced + O2 + Uracil => Nicotinamide adenine dinucleotide + Ureidoacrylate peracid | cytosol | - | Y7U_RS05270 and Y7U_RS05245 | -
Peroxyureidoacrylate hydrolase | H2O + Ureidoacrylate peracid => Carbamate + H+ + Peroxyaminoacrylate | cytosol | 3.5.1.110 | Y7U_RS05265 | -
Carbamate deaminase | Carbamate + 2 H+ => CO2 + Ammonium | cytosol | 4.2.1.104, 3.5.1.110 | none (spontaneous) | -
Peroxyaminoacrylate reductase | Nicotinamide adenine dinucleotide - reduced + Peroxyaminoacrylate => 3-Aminoacrylate + H2O + Nicotinamide adenine dinucleotide | cytosol | - | Y7U_RS05260 | -
3-aminoacrylate hydrolase | 3-Aminoacrylate + H2O + H+ => Malonate semialdehyde + Ammonium | cytosol | 3.5.1.- | Y7U_RS05255 | -
Malonic semialdehyde reductase | H+ + Malonate semialdehyde + Nicotinamide adenine dinucleotide phosphate - reduced => 3-Hydroxypropanoate + Nicotinamide adenine dinucleotide phosphate | cytosol | 1.1.1.298, 1.1.1.- | Y7U_RS05250 or Y7U_RS08085 | -
Adenine phosphoribosyltransferase | Adenine + 5-Phospho-alpha-D-ribose 1-diphosphate => AMP + Diphosphate | cytosol | 2.4.2.8, 2.4.2.7 | Y7U_RS02415 | -
Insosine kinase | ATP + Inosine => ADP + H+ + IMP | cytosol | 2.7.1.73 | Y7U_RS02455 | -
AMP nucleosidase | AMP + H2O => Adenine + Alpha-D-Ribose 5-phosphate | cytosol | 3.2.2.4 | Y7U_RS10365 | -
Ap5A hydrolase | P1,P5-Bis(5'-adenosyl) pentaphosphate + H2O => ADP + ATP + 2 H+ | cytosol | 3.6.1.61 | apaH [Y7U_RS00255] | -
Ap4A synthetase | 2 ATP + H+ => P1,P4-Bis(5'-adenosyl) tetraphosphate + Diphosphate | cytosol | 2.7.7 | lysS [Y7U_RS21485] | -
Ap4A hydrolase | P1,P4-Bis(5'-adenosyl) tetraphosphate + H2O => 2 ADP + 2 H+ | cytosol | 3.6.1.41 | apaH [Y7U_RS00255] | -
CMP nucleosidase | CMP + H2O => Cytosine + Alpha-D-Ribose 5-phosphate | cytosol | 3.2.2.10 | - | -
Cytosine deaminase | Cytosine + H2O + H+ => Ammonium + Uracil | cytosol | 3.5.4.1 | Y7U_RS01740 | -
Cytidylate kinase (CMP) | ATP + CMP <=> ADP + CDP | cytosol | 2.7.4.25, 2.7.4.14 | cmk [Y7U_RS04725] | -
Nucleoside-diphosphate kinase (ATP:CDP) | ATP + CDP <=> ADP + CTP | cytosol | 2.7.4.6 | Y7U_RS13130 or adk [Y7U_RS02440] | -
Nucleoside triphosphate pyrophosphorylase (ctp) | CTP + H2O => CMP + H+ + Diphosphate | cytosol | 3.6.1.8, 3.6.1.9, 3.6.1.65 | Y7U_RS09215 or mazG [Y7U_RS14450] | -
Nucleoside-triphosphatase (CTP) | CTP + H2O => CDP + H+ + Phosphate | cytosol | 3.6.1.5, 3.6.1.15 | Y7U_RS21655 | -
Ribonucleoside-diphosphate reductase (CDP) | CDP + Reduced thioredoxin => DCDP + H2O + Oxidized thioredoxin | cytosol | 1.17.4.1 | ((Y7U_RS11700 and Y7U_RS11705) and trxA [Y7U_RS18160]) or ((Y7U_RS11700 and Y7U_RS11705) and Y7U_RS13480) | -
Cytidylate kinase (dCMP) | ATP + DCMP <=> ADP + DCDP | cytosol | 2.7.4.13, 2.7.4.14, 2.7.4.25 | cmk [Y7U_RS04725] | -
Nucleoside-diphosphate kinase (ATP:dCDP) | ATP + DCDP <=> ADP + DCTP | cytosol | 2.7.4.6 | adk [Y7U_RS02440] or Y7U_RS13130 | -
DCTP deaminase | DCTP + H2O + H+ => DUTP + Ammonium | cytosol | 3.5.4.13 | Y7U_RS10790 | -
DUTP diphosphatase | DUTP + H2O => DUMP + H+ + Diphosphate | cytosol | 3.6.1.-, 3.6.1.23, 3.6.1.9 | Y7U_RS18915 or Y7U_RS11790 | -
5'-nucleotidase (dUMP) | DUMP + H2O => Deoxyuridine + Phosphate | cytosol | 3.1.3.5, 3.1.3.89 | Y7U_RS12000 or surE [Y7U_RS14265] or Y7U_RS22795 | -
Deoxyuridine kinase (ATP:Deoxyuridine) | ATP + Deoxyuridine => ADP + DUMP + H+ | cytosol | 2.7.1.145, 2.7.1.21 | Y7U_RS06465 | -
Thymidylate synthase | DUMP + 5,10-Methylenetetrahydrofolate => 7,8-Dihydrofolate + DTMP | cytosol | 2.1.1.45 | Y7U_RS14685 | -
DTMP kinase | ATP + DTMP <=> ADP + DTDP | cytosol | 2.7.4.13, 2.7.4.12, 2.7.4.9 | Y7U_RS05730 | -
Nucleoside-diphosphate kinase (ATP:dTDP) | ATP + DTDP <=> ADP + DTTP | cytosol | 2.7.4.6 | adk [Y7U_RS02440] or Y7U_RS13130 | -
Nucleoside triphosphate pyrophosphorylase (dttp) | DTTP + H2O => DTMP + H+ + Diphosphate | cytosol | 3.6.1.19, 3.6.1.9 | mazG [Y7U_RS14450] or Y7U_RS11790 | -
5'-nucleotidase (dTMP) | DTMP + H2O => Phosphate + Thymidine | cytosol | 3.1.3.35, 3.1.3.89, 3.1.3.5 | Y7U_RS12000 or surE [Y7U_RS14265] or Y7U_RS22795 | -
Thymidine kinase (ATP:thymidine) | ATP + Thymidine => ADP + DTMP + H+ | cytosol | 2.7.1.145, 2.7.1.21 | Y7U_RS06465 | -
Nucleoside-diphosphate kinase (ATP:dUDP) | ATP + DUDP <=> ADP + DUTP | cytosol | 2.7.4.6 | Y7U_RS13130 or adk [Y7U_RS02440] | -
Nucleoside triphosphate pyrophosphorylase (dctp) | DCTP + H2O => DCMP + H+ + Diphosphate | cytosol | 3.6.1.9, 3.6.1.12, 3.6.1.65 | mazG [Y7U_RS14450] or Y7U_RS11790 or Y7U_RS09215 | -
5'-nucleotidase (dCMP) | DCMP + H2O => Deoxycytidine + Phosphate | cytosol | 3.1.3.5, 3.1.3.89 | surE [Y7U_RS14265] or Y7U_RS12000 | -
Deoxycytidine deaminase | Deoxycytidine + H2O + H+ => Deoxyuridine + Ammonium | cytosol | 3.5.4.5 | Y7U_RS11195 | -
Ribonucleoside-diphosphate reductase (CDP) (glutaredoxin) | CDP + Glutaredoxin (reduced) => DCDP + Glutaredoxin (oxidized) + H2O | cytosol | - | (Y7U_RS04410 and (Y7U_RS13910 and Y7U_RS13915)) or (Y7U_RS19065 and (Y7U_RS13910 and Y7U_RS13915)) or (Y7U_RS08670 and (Y7U_RS13910 and Y7U_RS13915)) or (Y7U_RS05560 and (Y7U_RS13910 and Y7U_RS13915)) | -
Ribonucleoside-triphosphate reductase (CTP) (flavodoxin) | CTP + 2 Flavodoxin reduced + 2 H+ => DCTP + 2 Flavodoxin semi oxidized + H2O | cytosol | - | (Y7U_RS03545 and Y7U_RS17420 and Y7U_RS22040 and Y7U_RS22035) or (Y7U_RS15040 and Y7U_RS17420 and Y7U_RS22040 and Y7U_RS22035) or (Y7U_RS03545 and Y7U_RS22040) or (Y7U_RS15040 and Y7U_RS22040) | -
Ribonucleoside-triphosphate reductase (CTP) (flavodoxin) | CTP + Flavodoxin (reduced) - obsolete => DCTP + Flavodoxin (oxidized) - obsolete + H2O | cytosol | - | (Y7U_RS15040 and Y7U_RS22040) or (Y7U_RS03545 and Y7U_RS17420 and Y7U_RS22040 and Y7U_RS22035) or (Y7U_RS03545 and Y7U_RS22040) or (Y7U_RS15040 and Y7U_RS17420 and Y7U_RS22040 and Y7U_RS22035) | -
GTP amine hydrolysis (spontaneous) | GTP + H2O + H+ => Ammonium + XTP | cytosol | - | none (spontaneous) | -
Nucleoside-triphosphatase (XTP) | H2O + XTP => H+ + Phosphate + XDP | cytosol | 3.6.1 | yjjX [Y7U_RS22910] | -
Nucleoside triphosphate pyrophosphorylase (xtp) | H2O + XTP => H+ + Diphosphate + Xanthosine 5'-phosphate | cytosol | 3.6.1.66, 3.6.1.- | Y7U_RS15325 | -
Guanylate cyclase | GTP => 3',5'-Cyclic GMP + Diphosphate | cytosol | 4.6.1.2, 4.6.1.1 | - | -
3',5'-cyclic-nucleotide phosphodiesterase | 3',5'-Cyclic GMP + H2O => GMP + H+ | cytosol | 3.1.4.35, 3.1.4.17 | Y7U_RS07820 | -
Gp4G hydrolase | P1,P4-Bis(5'-guanosyl) tetraphosphate + H2O => 2 GDP + 2 H+ | cytosol | - | apaH [Y7U_RS00255] | -
Nucleoside-triphosphatase (GTP) (periplasm) | GTP + H2O => GDP + H+ + Phosphate | periplasm | 3.6.1.5, 3.6.5.5, 3.6.1.15, 3.6.5.3, 3.6.5.1, 3.6.5.2, 3.6.5.6, 3.6.5.4 | Y7U_RS05095 | -
Nucleoside-triphosphatase (GTP) | GTP + H2O => GDP + H+ + Phosphate | cytosol | 3.6.1.5, 3.6.5.5, 3.6.1.15, 3.6.5.3, 3.6.5.1, 3.6.5.2, 3.6.5.6, 3.6.5.4 | Y7U_RS21655 | -
Nicotinate-nucleotide adenylyltransferase | ATP + H+ + Nicotinate D-ribonucleotide <=> Deamino-NAD+ + Diphosphate | cytosol | 2.7.7.18, 2.7.7.1 | Y7U_RS03330 | -
5'-nucleotidase (AMP) | AMP + H2O => Adenosine + Phosphate | cytosol | 3.1.3.5 | surE [Y7U_RS14265] | -
Adenosine deaminase | Adenosine + H2O + H+ => Inosine + Ammonium | cytosol | 3.5.4.4 | Y7U_RS08505 | -
Adenosine kinase | Adenosine + ATP => ADP + AMP + H+ | cytosol | 2.7.1.74, 2.7.1.20 | adk [Y7U_RS02440] | -
5'-nucleotidase (dAMP) | DAMP + H2O => Deoxyadenosine + Phosphate | periplasm | 3.1.3.5, 3.1.3.89 | ushA [Y7U_RS02470] or aphA [Y7U_RS21085] | -
5'-nucleotidase (AMP) | AMP + H2O => Adenosine + Phosphate | periplasm | 3.1.3.5 | ushA [Y7U_RS02470] or aphA [Y7U_RS21085] | -
Nucleoside-diphosphate kinase (ATP:GDP) | ATP + GDP <=> ADP + GTP | cytosol | 2.7.4.6 | adk [Y7U_RS02440] or Y7U_RS13130 | -
Nucleoside-diphosphate kinase (ATP:UDP) | ATP + UDP <=> ADP + UTP | cytosol | 2.7.4.6 | adk [Y7U_RS02440] or Y7U_RS13130 | -
Ribonucleoside-triphosphate reductase (UTP) (flavodoxin) | 2 Flavodoxin reduced + 2 H+ + UTP => DUTP + 2 Flavodoxin semi oxidized + H2O | cytosol | - | (Y7U_RS03545 and Y7U_RS17420 and Y7U_RS22040 and Y7U_RS22035) or (Y7U_RS15040 and Y7U_RS17420 and Y7U_RS22040 and Y7U_RS22035) or (Y7U_RS03545 and Y7U_RS22040) or (Y7U_RS15040 and Y7U_RS22040) | -
Nucleoside triphosphate pyrophosphorylase (utp) | H2O + UTP => H+ + Diphosphate + UMP | cytosol | 3.6.1.8, 3.6.1.9 | mazG [Y7U_RS14450] | -
Ribonucleoside-triphosphate reductase (UTP) (flavodoxin) | Flavodoxin (reduced) - obsolete + UTP => DUTP + Flavodoxin (oxidized) - obsolete + H2O | cytosol | - | (Y7U_RS03545 and Y7U_RS17420 and Y7U_RS22040 and Y7U_RS22035) or (Y7U_RS15040 and Y7U_RS22040) or (Y7U_RS03545 and Y7U_RS22040) or (Y7U_RS15040 and Y7U_RS17420 and Y7U_RS22040 and Y7U_RS22035) | -
5'-nucleotidase (dGMP) | DGMP + H2O => Deoxyguanosine + Phosphate | periplasm | 3.1.3.5, 3.1.3.89 | ushA [Y7U_RS02470] or aphA [Y7U_RS21085] | -
5'-nucleotidase (GMP) | GMP + H2O => Guanosine + Phosphate | periplasm | 3.1.3.5 | ushA [Y7U_RS02470] or aphA [Y7U_RS21085] | -
5'-nucleotidase (XMP) | H2O + Xanthosine 5'-phosphate => Phosphate + Xanthosine | periplasm | 3.1.3.5 | ushA [Y7U_RS02470] or aphA [Y7U_RS21085] | -
5'-nucleotidase (IMP) | H2O + IMP => Inosine + Phosphate | periplasm | 3.1.3.5, 3.1.3.99 | ushA [Y7U_RS02470] or aphA [Y7U_RS21085] | -
5'-nucleotidase (dIMP) (periplasm) | DIMP C10H12N4O7P + H2O => Deoxyinosine + Phosphate | periplasm | - | ushA [Y7U_RS02470] or aphA [Y7U_RS21085] | -
5'-nucleotidase (CMP) | CMP + H2O => Cytidine + Phosphate | cytosol | 3.1.3.5, 3.1.3.91 | surE [Y7U_RS14265] | -
Cytidine deaminase | Cytidine + H2O + H+ => Ammonium + Uridine | cytosol | 3.5.4.5 | Y7U_RS11195 | -
Cytidine kinase (GTP) | Cytidine + GTP => CMP + GDP + H+ | cytosol | 2.7.1.48, 2.7.1.213 | Y7U_RS10795 | -
5'-nucleotidase (dUMP) | DUMP + H2O => Deoxyuridine + Phosphate | periplasm | 3.1.3.5, 3.1.3.89 | ushA [Y7U_RS02470] or aphA [Y7U_RS21085] | -
Nucleoside triphosphate pyrophosphorylase (gtp) | GTP + H2O => GMP + H+ + Diphosphate | cytosol | 3.6.1.8, 3.6.1.-, 3.6.1.9 | Y7U_RS00505 or mazG [Y7U_RS14450] | -
Nucleoside triphosphate tripolyhydrolase | GTP + H2O => Guanosine + Inorganic triphosphate | cytosol | - | dgt [Y7U_RS00815] | -
Nucleoside triphosphate pyrophosphorylase (atp) | ATP + H2O => AMP + H+ + Diphosphate | cytosol | 3.6.1.8, 3.6.1.9 | mazG [Y7U_RS14450] | -
Ribonucleoside-triphosphate reductase (ATP) (flavodoxin) | ATP + 2 Flavodoxin reduced + 2 H+ => DATP + 2 Flavodoxin semi oxidized + H2O | cytosol | - | (Y7U_RS03545 and Y7U_RS17420 and Y7U_RS22040 and Y7U_RS22035) or (Y7U_RS15040 and Y7U_RS17420 and Y7U_RS22040 and Y7U_RS22035) or (Y7U_RS03545 and Y7U_RS22040) or (Y7U_RS15040 and Y7U_RS22040) | -
DATP amine hydrolysis (spontaneous) | DATP + H2O + H+ => DITP(4-) + Ammonium | cytosol | - | none (spontaneous) | -
Nucleoside-triphosphatase (dITP) | DITP(4-) + H2O => DIDP; 2'-deoxyinosine-5'-diphosphate(3-) + H+ + Phosphate | cytosol | - | yjjX [Y7U_RS22910] | -
Nucleoside triphosphate pyrophosphorylase (ditp) | DITP(4-) + H2O => DIMP C10H12N4O7P + H+ + Diphosphate | cytosol | 3.6.1.66, 3.6.1.- | Y7U_RS15325 | -
5'-nucleotidase (dIMP) | DIMP C10H12N4O7P + H2O => Deoxyinosine + Phosphate | cytosol | - | Y7U_RS12000 or surE [Y7U_RS14265] | -
Nucleoside triphosphate pyrophosphorylase (datp) | DATP + H2O => DAMP + H+ + Diphosphate | cytosol | 3.6.1.19, 3.6.1.9 | mazG [Y7U_RS14450] or nudB [Y7U_RS09795] | -
Deoxyadenylate kinase | ATP + DAMP <=> ADP + DADP | cytosol | 2.7.4.11, 2.7.4.13, 2.7.4.3 | adk [Y7U_RS02440] | -
Nucleoside-diphosphate kinase (ATP:dADP) | ATP + DADP <=> ADP + DATP | cytosol | 2.7.4.6 | adk [Y7U_RS02440] or Y7U_RS13130 | -
5'-nucleotidase (dAMP) | DAMP + H2O => Deoxyadenosine + Phosphate | cytosol | 3.1.3.5, 3.1.3.89 | Y7U_RS12000 or surE [Y7U_RS14265] | -
Deoxyadenosine deaminase | Deoxyadenosine + H2O + H+ => Deoxyinosine + Ammonium | cytosol | 3.5.4.4 | Y7U_RS08505 | -
Ribonucleoside-triphosphate reductase (GTP) (flavodoxin) | 2 Flavodoxin reduced + GTP + 2 H+ => DGTP + 2 Flavodoxin semi oxidized + H2O | cytosol | - | (Y7U_RS03545 and Y7U_RS17420 and Y7U_RS22040 and Y7U_RS22035) or (Y7U_RS15040 and Y7U_RS17420 and Y7U_RS22040 and Y7U_RS22035) or (Y7U_RS03545 and Y7U_RS22040) or (Y7U_RS15040 and Y7U_RS22040) | -
Nucleoside-diphosphate kinase (ATP:dGDP) | ATP + DGDP <=> ADP + DGTP | cytosol | 2.7.4.6 | adk [Y7U_RS02440] or Y7U_RS13130 | -
Nucleoside triphosphate pyrophosphorylase (dgtp) | DGTP + H2O => DGMP + H+ + Diphosphate | cytosol | 3.6.1.-, 3.6.1.19, 3.6.1.9 | Y7U_RS00505 or mazG [Y7U_RS14450] | -
Deoxyguanylate kinase (dGMP:ATP) | ATP + DGMP <=> ADP + DGDP | cytosol | 2.7.4.13, 2.7.4.12, 2.7.4.8 | gmk [Y7U_RS18875] | -
5'-nucleotidase (dGMP) | DGMP + H2O => Deoxyguanosine + Phosphate | cytosol | 3.1.3.5, 3.1.3.89 | Y7U_RS12000 or surE [Y7U_RS14265] | -
Nucleoside triphosphate tripolyhydrolase | DGTP + H2O => Deoxyguanosine + Inorganic triphosphate | cytosol | 3.1.5.1 | dgt [Y7U_RS00815] | -
Ribonucleoside-diphosphate reductase (UDP) | Reduced thioredoxin + UDP => DUDP + H2O + Oxidized thioredoxin | cytosol | 1.17.4.1 | ((Y7U_RS11700 and Y7U_RS11705) and trxA [Y7U_RS18160]) or ((Y7U_RS11700 and Y7U_RS11705) and Y7U_RS13480) | -
Ribonucleoside-diphosphate reductase (ADP) | ADP + Reduced thioredoxin => DADP + H2O + Oxidized thioredoxin | cytosol | 1.17.4.1 | ((Y7U_RS11700 and Y7U_RS11705) and Y7U_RS13480) or ((Y7U_RS11700 and Y7U_RS11705) and trxA [Y7U_RS18160]) | -
Ribonucleoside-diphosphate reductase (GDP) | GDP + Reduced thioredoxin => DGDP + H2O + Oxidized thioredoxin | cytosol | 1.17.4.1 | ((Y7U_RS11700 and Y7U_RS11705) and trxA [Y7U_RS18160]) or ((Y7U_RS11700 and Y7U_RS11705) and Y7U_RS13480) | -
Ribonucleoside-triphosphate reductase (ATP) (flavodoxin) | ATP + Flavodoxin (reduced) - obsolete => DATP + Flavodoxin (oxidized) - obsolete + H2O | cytosol | - | (Y7U_RS15040 and Y7U_RS17420 and Y7U_RS22040 and Y7U_RS22035) or (Y7U_RS15040 and Y7U_RS22040) or (Y7U_RS03545 and Y7U_RS22040) or (Y7U_RS03545 and Y7U_RS17420 and Y7U_RS22040 and Y7U_RS22035) | -
Ribonucleoside-triphosphate reductase (GTP) (flavodoxin) | Flavodoxin (reduced) - obsolete + GTP => DGTP + Flavodoxin (oxidized) - obsolete + H2O | cytosol | - | (Y7U_RS03545 and Y7U_RS22040) or (Y7U_RS15040 and Y7U_RS22040) or (Y7U_RS15040 and Y7U_RS17420 and Y7U_RS22040 and Y7U_RS22035) or (Y7U_RS03545 and Y7U_RS17420 and Y7U_RS22040 and Y7U_RS22035) | -
5'-nucleotidase (UMP) | H2O + UMP => Phosphate + Uridine | periplasm | 3.1.3.5 | ushA [Y7U_RS02470] or aphA [Y7U_RS21085] | -
5'-nucleotidase (dCMP) | DCMP + H2O => Deoxycytidine + Phosphate | periplasm | 3.1.3.5, 3.1.3.89 | ushA [Y7U_RS02470] or aphA [Y7U_RS21085] | -
Ribonucleoside-diphosphate reductase (ADP) (glutaredoxin) | ADP + Glutaredoxin (reduced) => DADP + Glutaredoxin (oxidized) + H2O | cytosol | - | (Y7U_RS05560 and (Y7U_RS13910 and Y7U_RS13915)) or (Y7U_RS19065 and (Y7U_RS13910 and Y7U_RS13915)) or (Y7U_RS08670 and (Y7U_RS13910 and Y7U_RS13915)) or (Y7U_RS04410 and (Y7U_RS13910 and Y7U_RS13915)) | -
5'-nucleotidase (CMP) | CMP + H2O => Cytidine + Phosphate | periplasm | 3.1.3.5, 3.1.3.91 | ushA [Y7U_RS02470] or aphA [Y7U_RS21085] | -
5'-nucleotidase (dTMP) | DTMP + H2O => Phosphate + Thymidine | periplasm | 3.1.3.35, 3.1.3.89, 3.1.3.5 | ushA [Y7U_RS02470] or aphA [Y7U_RS21085] | -
Ribonucleoside-diphosphate reductase (GDP) (glutaredoxin) | GDP + Glutaredoxin (reduced) => DGDP + Glutaredoxin (oxidized) + H2O | cytosol | - | (Y7U_RS04410 and (Y7U_RS13910 and Y7U_RS13915)) or (Y7U_RS19065 and (Y7U_RS13910 and Y7U_RS13915)) or (Y7U_RS05560 and (Y7U_RS13910 and Y7U_RS13915)) or (Y7U_RS08670 and (Y7U_RS13910 and Y7U_RS13915)) | -
Ribonucleoside-diphosphate reductase (UDP) (glutaredoxin) | Glutaredoxin (reduced) + UDP => DUDP + Glutaredoxin (oxidized) + H2O | cytosol | - | (Y7U_RS04410 and (Y7U_RS13910 and Y7U_RS13915)) or (Y7U_RS05560 and (Y7U_RS13910 and Y7U_RS13915)) or (Y7U_RS19065 and (Y7U_RS13910 and Y7U_RS13915)) or (Y7U_RS08670 and (Y7U_RS13910 and Y7U_RS13915)) | -

Subsystem: Nucleotide Salvage Pathway